pld1a (ZFIN:ZDB-GENE-031002-2)
GO-CAM causal activity model. Organism: Danio rerio.

Annotated activities:
- pld1a has D-type glycerophospholipase activity [direct assay: PMID 19389349]
- pld1a acts causally upstream of or within angiogenesis [mutant phenotype: PMID 19389349]